MNXR114237: icosanoyl-CoA,ferrocytochrome b5:oxygen oxidoreductase (5,6 cis-dehydrogenating)

Reaction: eicosanoyl-CoA + Ferrocytochrome b5 + O2 = (5Z)-eicosenoyl-CoA + Ferricytochrome b5 + 2 H2O
Not balanced or not checked.
EC numbers: 1.14.19.10 (icosanoyl-CoA 5-desaturase)

The same reaction in each source database:
- KEGG R10926 (icosanoyl-CoA,ferrocytochrome b5:oxygen oxidoreductase (5,6 cis-dehydrogenating)): Eicosanoyl-CoA + Ferrocytochrome b5 + Oxygen + 2 H+ <=> (Z)-Icos-5-enoyl-CoA + Ferricytochrome b5 + 2 H2O
